Histidine metabolism in Escherichia coli UMN026
Subsystem of iECUMN_1333, a genome-scale metabolic model of Escherichia coli UMN026. It holds 1 reaction.

reaction | equation | compartment | EC | gene rule | PMID
URCN: Urocanase | H2O + Urocanate => 4-Imidazolone-5-propanoate | cytosol | 4.2.1.49 | - | - Closed in the default model.